Operon: ribF-ileS-lspA-fkpB-ispH
Species: Escherichia coli K-12 MG1655
Database: RegulonDB 14.5
Location: 21407-27227, forward strand
Promoter sequences: the transcription start is the capital letter

Genes in order:
1. ribF (b0025): bifunctional riboflavin kinase / FMN adenylyltransferase
2. ileS (b0026): isoleucine—tRNA ligase
3. lspA (b0027): lipoprotein signal peptidase
4. fkpB (b0028): peptidyl-prolyl cis-trans isomerase FkpB
5. ispH (b0029): 4-hydroxy-3-methylbut-2-enyl diphosphate reductase

Transcription units:
- lspA, fkpB, ispH, from promoter lspAp (sigma70), start -193 from lspA, sequence tgggcgatgaattacgatttgtcctgttgacctccggcgctaccgttgcagactataacgAcgcacctgctgatgctcagc; ends at a mapped terminator. Weak evidence, PMID 2432063, 2580835, 3294831.
- ileS, lspA, fkpB, ispH, from promoter ileSp1 (sigma70), start -558 from ileS, sequence gtaggtgatgatttccgctttggcgctggtcgtgaaggcgatttcttgttattacagaaaGctggcatggaatacggcttc; ends at a mapped terminator. Strong evidence, PMID 2432063, 2580835, 6373724, 6374664.
- ileS, lspA, fkpB, ispH, from promoter ileSp2, start -357 from ileS, sequence gccatctccgggcgtgtagtccacggtgatgaattagggcgcactataggtttcccgacgGcgaatgtaccgctgcgccgt; ends at a mapped terminator. Weak evidence, PMID 2432063, 2580835, 6373724, 6374664.
- ileS, lspA, fkpB, ispH, from promoter ileSp3 (sigma32), start -162 from ileS, sequence cagctggaagtgcatttgttagatgttgcaatggacctttacggtcgccatatacaagtaGtgctgcgtaaaaaaatacgc; ends at a mapped terminator. Weak evidence, PMID 2432063, 2580835, 6373724, 6374664.
- ribF, ileS, lspA, fkpB, ispH, from promoter ribFp (sigma70), start -24 from ribF, sequence ttctgatttcggtactcaatcgccggttaaccttgaccgctgtacaaggtatactcggacGattttcactgttttgagcca; ends at a mapped terminator. Weak evidence, PMID 2432063, 2985604, 3294831.
